# Anthrone oxygenase tpcL (gene TPCL, UniProt Q4WQY6, HMDBP12601); also called Trypacidin synthesis protein L

Organism: Aspergillus fumigatus Af293
EC: 1.10.3.-
Specific function: Anthrone oxygenase; part of the gene cluster that mediates the biosynthesis of trypacidin, a mycotoxin with antiprotozoal activity and that plays a role in the infection process (PubMed:26278536, PubMed:26242966). The pathway begins with the synthesis of atrochrysone thioester by the polyketide synthase (PKS) tpcC (PubMed:26242966). The atrochrysone carboxyl ACP thioesterase tpcB then breaks the thioester bond and releases the atrochrysone carboxylic acid from tpcC (PubMed:26242966). The decarboxylase tpcK converts atrochrysone carboxylic acid to atrochrysone which is further reduced into emodin anthrone (PubMed:26242966). The next step is performed by the emodin anthrone oxygenase tpcL that catalyzes the oxidation of emodinanthrone to emodin (PubMed:26242966). Emodin O-methyltransferase encoded by tpcA catalyzes methylation of the 8-hydroxy group of emodin to form questin (PubMed:26242966). Ring cleavage of questin by questin oxidase tpcI leads to desmethylsulochrin via several intermediates including questin epoxide (By similarity). Another methylation step catalyzed by tpcM leads to the formation of sulochrin which is further converted to monomethylsulfochrin by tpcH. Finally, the tpcJ catalyzes the conversion of monomethylsulfochrin to trypacidin (PubMed:26242966). Trypacidin is toxic for human pulmonary and bronchial epithelial cells by initiating the intracellular formation of nitric oxide (NO) and hydrogen peroxide (H(2)O(2)), thus triggering host necrotic cell death (PubMed:22319557). The trypacidin pathway is also able to produce endocrocin via a distinct route from the endocrocin Enc pathway (PubMed:26242966).

## Associated metabolites
Anthrone

## Gene Ontology
Biological process: secondary metabolite biosynthetic process
Cellular component: integral to membrane
Molecular function: monooxygenase activity

## References
PMID 16372009, PMID 22319557, PMID 26278536, PMID 26242966